Development of Delivery Methods for Carbohydrate-based Drugs: Controlled Release of Biologically-active Short Chain Fatty Acid-Hexosamine Analogs
Development of Delivery Methods for Carbohydrate-based Drugs: Controlled Release of Biologically-active Short Chain Fatty Acid-Hexosamine Analogs. Udayanath Aich, et al. Glycoconj J. ;27(4):445-459. PMC3038847, F1

(A) The alpha (α) and beta (β) conformations of Bu4ManNAc (1) are shown; throughout this study an ~1:10 α:β anomeric mixture was used. Extra- or intra-cellular esterases hydrolyze n-butyrate from 1 producing 3,4,6-O-Bu3ManNAc (2), a compound with anticancer activities that include induction of apoptosis [] and suppression of pro-invasive oncogenes [], or 1,3,4-O-Bu3ManNAc (3), a compound that supports high level of metabolic flux through the sialic acid pathway with negligible toxicity []. Further hydrolysis of 3 into 4 (or other diacylated species) functionally inactivates the compound by dramatically reducing flux into the sialic acid pathway by reducing membrane diffusion (i.e., “md” in panel B). (B) Bu4ManNAc (1, panel A) is subject to serum clearance (“sc”) or degradation by extracellular esterases (“dee”); these competing equilibrium hinder membrane transport (“md”) and internalization of 1 by the target cell. Encapsulation of 1 in poly(PEG-SA) (as poly(PEG-SA):1) reduces “sc” and “dee” thereby facilitating membrane transport. Once inside a cell, 1 can support cancer drug activity (“cda”) or be hydrolyzed by intracellular esterases (“hie”) producing ManNAc that is converted into sialic acid (e.g., N-acetylneuraminic acid, Neu5Ac).
